MNXR207179: reaction in the MetaNetX namespace

Reaction: (S)-1-pyrroline-5-carboxylate + ubiquinone-10 = ubiquinol-10 + L-proline
Not balanced or not checked.

The same reaction in each source database:
- VMH r1453: Ubiquinol-10 + L-proline => 5 h + ubiquinone-10 + 1-Pyrroline-5-carboxylate
